Organism: Marinobacter nauticus (strain ATCC 700491 / DSM 11845 / VT8) (Marinobacter aquaeolei)

Sub-pathway: S-adenosylmethioninamine from S-adenosyl-L-methionine
Step 1 of 1: S-adenosylmethionine decarboxylase proenzyme, gene speD (Maqu_3552), UniProt A1U6K2, EC 4.1.1.50
  S-adenosyl-L-methionine + H(+) = S-adenosyl 3-(methylsulfanyl)propylamine + CO2 [RHEA:15981]
  Cofactors: pyruvate
  Evidence for the pathway: by sequence model

Pathway: S-adenosylmethioninamine biosynthesis (amine and polyamine biosynthesis) in Marinobacter nauticus (strain ATCC 700491 / DSM 11845 / VT8) (Marinobacter aquaeolei).
